PARP4: pathway-derived functional interactions
Reactome functional interaction network. Organism: Homo sapiens.

- PARP4 is acted on by [catalysis] CASP7.
- PARP4 is acted on by [expression control] FOS.